Pathway figure: Metabolic and Signaling Roles of Ketone Bodies in Health and Disease
Paper: Metabolic and Signaling Roles of Ketone Bodies in Health and Disease. Patrycja Puchalska, et al. Annu Rev Nutr. ;41:49-77. PMC8922216, F2
Automatic matches of the figure's words to Homo sapiens gene names (unchecked): AACS, ACLY, CIC, ACSS2

Caption: Ketone body metabolic fates beyond terminal oxidation. Ketone body metabolism in hepatic or extrahepatic cytosol is integrated with nonoxidative pathways such as cholesterogenesis and DNL. In extrahepatic cells, AcAc carbon converges with itaconate and HBPs in mitochondrial and cytosolic compartments, respectively. Question marks represent the uncertain molecular identity of mitochondrial ketone transporter(s). Abbreviations: AACS, AcAc-CoA synthetase; AcAc, acetoacetate; ACC, acetyl-CoA carboxylase; ACLY, adenosine triphosphate citrate lyase; ACSS2, acetyl-CoA synthetase; βox, β-oxidation; CIC, citrate transporter; CoA, coenzyme A; cThiolase, cytoplasmic thiolase; DNL, de novo lipogenesis; HBP, hexosamine biosynthetic pathway; TCA, tricarboxylic acid; UDP-GlcNAc, uridine diphospho-N-acetylglucosamine. Figure adapted from images created with BioRender.com.
